Reaction: L-glutamine [side 1] = L-glutamine [side 2]
Mass and charge balanced. Transport between compartments.
Compounds:
- L-glutamine (MNXM37; chebi:58359), C5H10N2O3, charge 0, SMILES NC(=O)CC[C@H]([NH3+])C(=O)[O-]

The same reaction in each source database:
- BiGG: L-Glutamine [model boundary] = L-Glutamine [extracellular]
- BiGG: L-Glutamine [cytosol] = L-Glutamine [extracellular]
- BiGG: L-Glutamine [periplasm] = L-Glutamine [extracellular]
- BiGG: L-Glutamine [mitochondrion] = L-Glutamine [cytosol]
- BiGG: L-Glutamine [model boundary] = L-Glutamine [cytosol]
- MetaCyc: L-glutamine [inside] => L-glutamine [outside]
- Rhea: L-glutamine(out) = L-glutamine(in)
- SABIO-RK: L-Glutamine [inside] <=> L-Glutamine [outside]
- SABIO-RK: Glutamine [inside] <=> Glutamine [outside]
- ModelSEED: L-Glutamine [inside] = L-Glutamine [outside]
- ModelSEED: L-Glutamine [outside] = L-Glutamine [inside]
- VMH: L-glutamine [extracellular] => L-glutamine [periplasm]
- VMH: L-glutamine [cytosol] => L-glutamine [mitochondrion]
- VMH: L-glutamine [lysosome] => L-glutamine [cytosol]
- VMH: L-glutamine [extracellular] => L-glutamine [cytosol]

Names: L-Glutamine exchange; L-glutamine transport via diffusion; L-glutamine transport via diffusion (extracellular to periplasm); L-glutamine transport via electroneutral transporter; Sink gln L; EX_gln_L_e; GLNtex; TRANS-RXN-231.cm; TRANS-RXN-233.cd; transport of l-glutamine (passive); TRANS-RXNBWI-115362.ce.maizeexp.GLN_GLN; TR_met849_c_v

Source identifiers: BiGG EX_gln__L_e, BiGG GLNt, BiGG GLNtex, BiGG GLNtm, BiGG SK_gln__L_c, MetaCyc TRANS-RXN-233, Rhea 73419, SABIO-RK 13421, SABIO-RK 14547, ModelSEED rxn08625, ModelSEED rxn10928, ModelSEED rxn29086, ModelSEED rxn29087, ModelSEED rxn33058, VMH GLN_Ltex, VMH GLNtm, VMH r1064, VMH r2525
MetaNetX MNXR100259
